MNXR122638: reaction in the MetaNetX namespace

Reaction: UDP (MNXM1102128) + an arabinoxylan (MNXM726511) = UDP-beta-L-arabinopyranose (MNXM1108369) + a (1->4)-beta-D-xylan (MNXM728125)
Not balanced or not checked.
Compounds:
- UDP (MNXM1102128; chebi:58223), C9H11N2O12P2, charge -3, SMILES O=C1C=CN([C@@H]2O[C@H](COP(=O)([O-])OP(=O)([O-])[O-])[C@@H](O)[C@H]2O)C(=O)N1
- an arabinoxylan (MNXM726511; metacycM:Arabinoxylan), C35H56O29*2, charge 0, SMILES [*]O[C@@H]1OC[C@@H](O[C@@H]2OC[C@@H](O[C@@H]3OC[C@@H](O[C@@H]4OC[C@@H](O[*])[C@H](O)[C@H]4O)[C@H](O[C@@H]4O[C@@H](CO)[C@H](O)[C@H]4O)[C@H]3O[C@@H]3O[C@@H](CO)[C@H](O)[C@H]3O)[C@H](O)[C@H]2O)[C@H](O[C@@H]2O[C@@H](CO)[C@H](O)[C@H]2O)[C@H]1O
- UDP-beta-L-arabinopyranose (MNXM1108369; chebi:61457), C14H20N2O16P2, charge -2, SMILES O=C1C=CN([C@@H]2O[C@H](COP(=O)([O-])OP(=O)([O-])O[C@H]3OC[C@H](O)[C@H](O)[C@H]3O)[C@@H](O)[C@H]2O)C(=O)N1
- a (1->4)-beta-D-xylan (MNXM728125; metacycM:1-4-beta-Xylan), C20H32O17*2, charge 0, SMILES [*]O[C@@H]1OC[C@@H](O[C@@H]2OC[C@@H](O[C@@H]3OC[C@@H](O[C@@H]4OC[C@@H](O[*])[C@H](O)[C@H]4O)[C@H](O)[C@H]3O)[C@H](O)[C@H]2O)[C@H](O)[C@H]1O
EC numbers: 2.4.2

The same reaction in each source database:
- MetaCyc RXN-9093: UDP-beta-L-arabinopyranose + a (1->4)-beta-D-xylan => an arabinoxylan + UDP
